Nickel (part 2 of 2)
Rattus norvegicus, Comparative Toxicogenomics Database, MeSH D009532

- [[nickel chloride results in increased abundance of Nickel] co-treated with [Cadmium Chloride results in increased abundance of Cadmium]] results in increased expression of TNF protein (PMID 31639282)
- [nickel chloride results in increased abundance of Nickel] which results in increased expression of TNF protein (PMID 31639282)
- [Nickel co-treated with Cobalt co-treated with Tungsten] results in increased expression of TNF protein (PMID 22198552)
- [Nickel co-treated with Iron co-treated with Tungsten] results in increased expression of TNF protein (PMID 22198552)
- Nickel inhibits the reaction [[Capsaicin results in increased activity of TRPV1 protein] which results in increased uptake of Calcium] (PMID 23264033)
- [Cadmium co-treated with Lead co-treated with Arsenic co-treated with Mercury co-treated with Chromium co-treated with Nickel] affects the expression of TSHB protein (PMID 38797200)
- [Nickel co-treated with Iron co-treated with Tungsten] results in decreased expression of UGT1A6 mRNA (PMID 22198552)
- Dactinomycin inhibits the reaction [Nickel results in increased expression of VEGFA mRNA] (PMID 10751333)
- [nickel sulfate results in increased abundance of Nickel] which results in decreased expression of VWA3B mRNA (PMID 31734292)
- [nickel sulfate results in increased abundance of Nickel] which results in decreased expression of WNT4 mRNA (PMID 31734292)
- [nickel sulfate results in increased abundance of Nickel] which results in decreased expression of ZMYM3 mRNA (PMID 31734292)

Effects on cell and tissue processes:
- Fatty Acids, Omega-3 inhibits the reaction [[[nickel chloride results in increased abundance of Nickel] co-treated with [Cadmium Chloride results in increased abundance of Cadmium]] results in increased alkaline phosphatase activity], in Serum (PMID 31639282)
- [[nickel chloride results in increased abundance of Nickel] co-treated with [Cadmium Chloride results in increased abundance of Cadmium]] results in increased alkaline phosphatase activity, in Serum (PMID 31639282)
- [nickel chloride results in increased abundance of Nickel] which results in increased alkaline phosphatase activity, in Serum (PMID 31639282)
- Nickel results in increased alkaline phosphatase activity, in Microvilli (PMID 16819762)
- Nickel analog results in increased apoptotic process, in Ovary (PMID 25407529)
- Nickel analog results in increased apoptotic process, in Testis (PMID 25407529)
- [Zinc co-treated with Copper co-treated with Manganese co-treated with Potassium Dichromate co-treated with Nickel co-treated with Cadmium co-treated with Lead co-treated with Mercury] affects bile acid metabolic process, in Liver (PMID 30090589)
- [[Zinc co-treated with Copper co-treated with Manganese co-treated with Potassium Dichromate co-treated with Nickel co-treated with Cadmium co-treated with Lead co-treated with Mercury] affects bile acid metabolic process] which results in increased abundance of Bile Acids and Salts, in Liver (PMID 30090589)
- Fatty Acids, Omega-3 inhibits the reaction [[[[nickel chloride results in increased abundance of Nickel] co-treated with [Cadmium Chloride results in increased abundance of Cadmium]] affects creatinine metabolic process] which results in increased abundance of Creatinine], in Serum (PMID 31639282)
- [[nickel chloride results in increased abundance of Nickel] co-treated with [Cadmium Chloride results in increased abundance of Cadmium]] affects creatinine metabolic process, in Serum (PMID 31639282)
- [[[nickel chloride results in increased abundance of Nickel] co-treated with [Cadmium Chloride results in increased abundance of Cadmium]] affects creatinine metabolic process] which results in increased abundance of Creatinine, in Serum (PMID 31639282)
- [nickel chloride results in increased abundance of Nickel] which affects creatinine metabolic process, in Serum (PMID 31639282)
- [[nickel chloride results in increased abundance of Nickel] which affects creatinine metabolic process] which results in increased abundance of Creatinine, in Serum (PMID 31639282)
- Nickel results in decreased D-glutamyltransferase activity, in Microvilli (PMID 16819762)
- Fatty Acids, Omega-3 inhibits the reaction [[[[nickel chloride results in increased abundance of Nickel] co-treated with [Cadmium Chloride results in increased abundance of Cadmium]] affects glutathione biosynthetic process] which results in decreased abundance of Glutathione], in Kidney (PMID 31639282)
- Fatty Acids, Omega-3 inhibits the reaction [[[[nickel chloride results in increased abundance of Nickel] co-treated with [Cadmium Chloride results in increased abundance of Cadmium]] affects glutathione biosynthetic process] which results in decreased abundance of Glutathione], in Liver (PMID 31639282)
- [[nickel chloride results in increased abundance of Nickel] co-treated with [Cadmium Chloride results in increased abundance of Cadmium]] affects glutathione biosynthetic process, in Kidney (PMID 31639282)
- [[nickel chloride results in increased abundance of Nickel] co-treated with [Cadmium Chloride results in increased abundance of Cadmium]] affects glutathione biosynthetic process, in Liver (PMID 31639282)
- [[[nickel chloride results in increased abundance of Nickel] co-treated with [Cadmium Chloride results in increased abundance of Cadmium]] affects glutathione biosynthetic process] which results in decreased abundance of Glutathione, in Kidney (PMID 31639282)
- [[[nickel chloride results in increased abundance of Nickel] co-treated with [Cadmium Chloride results in increased abundance of Cadmium]] affects glutathione biosynthetic process] which results in decreased abundance of Glutathione, in Liver (PMID 31639282)
- [nickel chloride results in increased abundance of Nickel] which affects glutathione biosynthetic process, in Kidney (PMID 31639282)
- [nickel chloride results in increased abundance of Nickel] which affects glutathione biosynthetic process, in Liver (PMID 31639282)
- [[nickel chloride results in increased abundance of Nickel] which affects glutathione biosynthetic process] which results in decreased abundance of Glutathione, in Kidney (PMID 31639282)
- [[nickel chloride results in increased abundance of Nickel] which affects glutathione biosynthetic process] which results in decreased abundance of Glutathione, in Liver (PMID 31639282)
- Fatty Acids, Omega-3 inhibits the reaction [[[nickel chloride results in increased abundance of Nickel] co-treated with [Cadmium Chloride results in increased abundance of Cadmium]] results in decreased glutathione peroxidase activity], in Liver (PMID 31639282)
- [[nickel chloride results in increased abundance of Nickel] co-treated with [Cadmium Chloride results in increased abundance of Cadmium]] results in decreased glutathione peroxidase activity, in Liver (PMID 31639282)
- [nickel chloride results in increased abundance of Nickel] which results in decreased glutathione peroxidase activity, in Liver (PMID 31639282)
- Fatty Acids, Omega-3 inhibits the reaction [[[nickel chloride results in increased abundance of Nickel] co-treated with [Cadmium Chloride results in increased abundance of Cadmium]] results in decreased glutathione transferase activity], in Liver (PMID 31639282)
- Fatty Acids, Omega-3 inhibits the reaction [[[nickel chloride results in increased abundance of Nickel] co-treated with [Cadmium Chloride results in increased abundance of Cadmium]] results in decreased glutathione transferase activity], in Kidney (PMID 31639282)
- [[nickel chloride results in increased abundance of Nickel] co-treated with [Cadmium Chloride results in increased abundance of Cadmium]] results in decreased glutathione transferase activity, in Liver (PMID 31639282)
- [[nickel chloride results in increased abundance of Nickel] co-treated with [Cadmium Chloride results in increased abundance of Cadmium]] results in decreased glutathione transferase activity, in Kidney (PMID 31639282)
- [nickel chloride results in increased abundance of Nickel] which results in decreased glutathione transferase activity, in Liver (PMID 31639282)
- [nickel chloride results in increased abundance of Nickel] which results in decreased glutathione transferase activity, in Kidney (PMID 31639282)
- Fatty Acids, Omega-3 inhibits the reaction [[[nickel chloride results in increased abundance of Nickel] co-treated with [Cadmium Chloride results in increased abundance of Cadmium]] results in increased lactate dehydrogenase activity], in Serum (PMID 31639282)
- [[nickel chloride results in increased abundance of Nickel] co-treated with [Cadmium Chloride results in increased abundance of Cadmium]] results in increased lactate dehydrogenase activity, in Serum (PMID 31639282)
- [nickel chloride results in increased abundance of Nickel] which results in increased lactate dehydrogenase activity, in Serum (PMID 31639282)
- Nickel analog results in increased leukocyte migration involved in inflammatory response, in Ovary (PMID 25407529)
- Fatty Acids, Omega-3 inhibits the reaction [[[[nickel chloride results in increased abundance of Nickel] co-treated with [Cadmium Chloride results in increased abundance of Cadmium]] affects lipid catabolic process] which results in increased abundance of Malondialdehyde], in Liver (PMID 31639282)
- Fatty Acids, Omega-3 inhibits the reaction [[[[nickel chloride results in increased abundance of Nickel] co-treated with [Cadmium Chloride results in increased abundance of Cadmium]] affects lipid catabolic process] which results in increased abundance of Malondialdehyde], in Kidney (PMID 31639282)
- Nickel analog results in increased lipid catabolic process, in Ovary (PMID 27257140)
- [[nickel chloride results in increased abundance of Nickel] co-treated with [Cadmium Chloride results in increased abundance of Cadmium]] affects lipid catabolic process, in Liver (PMID 31639282)
- [[nickel chloride results in increased abundance of Nickel] co-treated with [Cadmium Chloride results in increased abundance of Cadmium]] affects lipid catabolic process, in Kidney (PMID 31639282)
- [[[nickel chloride results in increased abundance of Nickel] co-treated with [Cadmium Chloride results in increased abundance of Cadmium]] affects lipid catabolic process] which results in increased abundance of Malondialdehyde, in Liver (PMID 31639282)
- [[[nickel chloride results in increased abundance of Nickel] co-treated with [Cadmium Chloride results in increased abundance of Cadmium]] affects lipid catabolic process] which results in increased abundance of Malondialdehyde, in Kidney (PMID 31639282)
- [nickel chloride results in increased abundance of Nickel] which affects lipid catabolic process, in Liver (PMID 31639282)
- [nickel chloride results in increased abundance of Nickel] which affects lipid catabolic process, in Kidney (PMID 31639282)
- [[nickel chloride results in increased abundance of Nickel] which affects lipid catabolic process] which results in increased abundance of Malondialdehyde, in Liver (PMID 31639282)
- [[nickel chloride results in increased abundance of Nickel] which affects lipid catabolic process] which results in increased abundance of Malondialdehyde, in Kidney (PMID 31639282)
- Nickel results in increased maltose alpha-glucosidase activity, in Microvilli (PMID 16819762)
- Nickel inhibits the reaction [Arachidonic Acid results in increased manganese ion transmembrane transport], in Thymocytes, Cells, Cultured (PMID 2125206)
- [Zinc co-treated with Copper co-treated with Manganese co-treated with Potassium Dichromate co-treated with Nickel co-treated with Cadmium co-treated with Lead co-treated with Mercury] affects memory (PMID 30090589)
- [nickel sulfate results in increased metal ion transport] which results in increased uptake of Nickel, in Liver (PMID 34612572)
- Selenium inhibits the reaction [[nickel sulfate results in increased metal ion transport] which results in increased uptake of Nickel], in Liver (PMID 34612572)
- Fatty Acids, Omega-3 inhibits the reaction [[[nickel chloride results in increased abundance of Nickel] co-treated with [Cadmium Chloride results in increased abundance of Cadmium]] affects micronucleus organization], in Erythrocytes (PMID 31639282)
- [[nickel chloride results in increased abundance of Nickel] co-treated with [Cadmium Chloride results in increased abundance of Cadmium]] affects micronucleus organization, in Erythrocytes (PMID 31639282)
- [nickel chloride results in increased abundance of Nickel] which results in increased micronucleus organization, in Erythrocytes (PMID 31639282)
- Nickel analog results in decreased mitochondrion organization, in Ovary (PMID 27257140)
- [Zinc co-treated with Copper co-treated with Manganese co-treated with Potassium Dichromate co-treated with Nickel co-treated with Cadmium co-treated with Lead co-treated with Mercury] affects monoatomic ion homeostasis, in Serum (PMID 30090589)
- [[Zinc co-treated with Copper co-treated with Manganese co-treated with Potassium Dichromate co-treated with Nickel co-treated with Cadmium co-treated with Lead co-treated with Mercury] affects monoatomic ion homeostasis] which affects the abundance of Chlorides, in Serum (PMID 30090589)
- [[Zinc co-treated with Copper co-treated with Manganese co-treated with Potassium Dichromate co-treated with Nickel co-treated with Cadmium co-treated with Lead co-treated with Mercury] affects monoatomic ion homeostasis] which affects the abundance of Sodium, in Serum (PMID 30090589)
- [[Zinc co-treated with Copper co-treated with Manganese co-treated with Potassium Dichromate co-treated with Nickel co-treated with Cadmium co-treated with Lead co-treated with Mercury] affects monoatomic ion homeostasis] which results in decreased abundance of Calcium, in Serum (PMID 30090589)
- [[Zinc co-treated with Copper co-treated with Manganese co-treated with Potassium Dichromate co-treated with Nickel co-treated with Cadmium co-treated with Lead co-treated with Mercury] affects monoatomic ion homeostasis] which results in decreased abundance of Iron, in Serum (PMID 30090589)
- [[Zinc co-treated with Copper co-treated with Manganese co-treated with Potassium Dichromate co-treated with Nickel co-treated with Cadmium co-treated with Lead co-treated with Mercury] affects monoatomic ion homeostasis] which results in increased abundance of Phosphorus, in Serum (PMID 30090589)
- Nickel analog results in increased nitric oxide biosynthetic process, in Ovary (PMID 27257140)
- Fatty Acids, Omega-3 inhibits the reaction [[[[nickel chloride results in increased abundance of Nickel] co-treated with [Cadmium Chloride results in increased abundance of Cadmium]] affects nitric oxide metabolic process] which results in increased abundance of Nitric Oxide], in Liver (PMID 31639282)
- Fatty Acids, Omega-3 inhibits the reaction [[[[nickel chloride results in increased abundance of Nickel] co-treated with [Cadmium Chloride results in increased abundance of Cadmium]] affects nitric oxide metabolic process] which results in increased abundance of Nitric Oxide], in Kidney (PMID 31639282)
- [[nickel chloride results in increased abundance of Nickel] co-treated with [Cadmium Chloride results in increased abundance of Cadmium]] affects nitric oxide metabolic process, in Liver (PMID 31639282)
- [[nickel chloride results in increased abundance of Nickel] co-treated with [Cadmium Chloride results in increased abundance of Cadmium]] affects nitric oxide metabolic process, in Kidney (PMID 31639282)
- [[[nickel chloride results in increased abundance of Nickel] co-treated with [Cadmium Chloride results in increased abundance of Cadmium]] affects nitric oxide metabolic process] which results in increased abundance of Nitric Oxide, in Liver (PMID 31639282)
- [[[nickel chloride results in increased abundance of Nickel] co-treated with [Cadmium Chloride results in increased abundance of Cadmium]] affects nitric oxide metabolic process] which results in increased abundance of Nitric Oxide, in Kidney (PMID 31639282)
- [nickel chloride results in increased abundance of Nickel] which affects nitric oxide metabolic process, in Liver (PMID 31639282)
- [nickel chloride results in increased abundance of Nickel] which affects nitric oxide metabolic process, in Kidney (PMID 31639282)
- [[nickel chloride results in increased abundance of Nickel] which affects nitric oxide metabolic process] which results in increased abundance of Nitric Oxide, in Liver (PMID 31639282)
- [[nickel chloride results in increased abundance of Nickel] which affects nitric oxide metabolic process] which results in increased abundance of Nitric Oxide, in Kidney (PMID 31639282)
- Nickel results in decreased positive regulation of glial cell differentiation, in Neural Stem Cells, Cells, Cultured (PMID 27816694)
- Fatty Acids, Omega-3 inhibits the reaction [[[[nickel chloride results in increased abundance of Nickel] co-treated with [Cadmium Chloride results in increased abundance of Cadmium]] affects reactive nitrogen species metabolic process] which results in increased abundance of Reactive Nitrogen Species], in Liver (PMID 31639282)
- Fatty Acids, Omega-3 inhibits the reaction [[[[nickel chloride results in increased abundance of Nickel] co-treated with [Cadmium Chloride results in increased abundance of Cadmium]] affects reactive nitrogen species metabolic process] which results in increased abundance of Reactive Nitrogen Species], in Kidney (PMID 31639282)
- [[nickel chloride results in increased abundance of Nickel] co-treated with [Cadmium Chloride results in increased abundance of Cadmium]] affects reactive nitrogen species metabolic process, in Liver (PMID 31639282)
- [[nickel chloride results in increased abundance of Nickel] co-treated with [Cadmium Chloride results in increased abundance of Cadmium]] affects reactive nitrogen species metabolic process, in Kidney (PMID 31639282)
- [[[nickel chloride results in increased abundance of Nickel] co-treated with [Cadmium Chloride results in increased abundance of Cadmium]] affects reactive nitrogen species metabolic process] which results in increased abundance of Reactive Nitrogen Species, in Liver (PMID 31639282)
- [[[nickel chloride results in increased abundance of Nickel] co-treated with [Cadmium Chloride results in increased abundance of Cadmium]] affects reactive nitrogen species metabolic process] which results in increased abundance of Reactive Nitrogen Species, in Kidney (PMID 31639282)
- [nickel chloride results in increased abundance of Nickel] which affects reactive nitrogen species metabolic process, in Liver (PMID 31639282)
- [nickel chloride results in increased abundance of Nickel] which affects reactive nitrogen species metabolic process, in Kidney (PMID 31639282)
- [[nickel chloride results in increased abundance of Nickel] which affects reactive nitrogen species metabolic process] which results in increased abundance of Reactive Nitrogen Species, in Liver (PMID 31639282)
- [[nickel chloride results in increased abundance of Nickel] which affects reactive nitrogen species metabolic process] which results in increased abundance of Reactive Nitrogen Species, in Kidney (PMID 31639282)
- Nickel analog results in increased reactive oxygen species biosynthetic process, in Ovary (PMID 27257140)
- Nickel results in decreased sucrose alpha-glucosidase activity, in Microvilli (PMID 16819762)
- Fatty Acids, Omega-3 inhibits the reaction [[[nickel chloride results in increased abundance of Nickel] co-treated with [Cadmium Chloride results in increased abundance of Cadmium]] results in decreased superoxide dismutase activity], in Liver (PMID 31639282)
- Fatty Acids, Omega-3 inhibits the reaction [[[nickel chloride results in increased abundance of Nickel] co-treated with [Cadmium Chloride results in increased abundance of Cadmium]] results in decreased superoxide dismutase activity], in Kidney (PMID 31639282)
- Nickel analog results in decreased superoxide dismutase activity, in Ovary (PMID 27257140)
- [[nickel chloride results in increased abundance of Nickel] co-treated with [Cadmium Chloride results in increased abundance of Cadmium]] results in decreased superoxide dismutase activity, in Liver (PMID 31639282)
- [[nickel chloride results in increased abundance of Nickel] co-treated with [Cadmium Chloride results in increased abundance of Cadmium]] results in decreased superoxide dismutase activity, in Kidney (PMID 31639282)
- [nickel chloride results in increased abundance of Nickel] which results in decreased superoxide dismutase activity, in Liver (PMID 31639282)
- [Cadmium co-treated with Lead co-treated with Arsenic co-treated with Mercury co-treated with Chromium co-treated with Nickel] affects thyroid hormone metabolic process, in Serum (PMID 38797200)
- [[Cadmium co-treated with Lead co-treated with Arsenic co-treated with Mercury co-treated with Chromium co-treated with Nickel] affects thyroid hormone metabolic process] which affects the abundance of Thyroxine, in Serum (PMID 38797200)
- [[Cadmium co-treated with Lead co-treated with Arsenic co-treated with Mercury co-treated with Chromium co-treated with Nickel] affects thyroid hormone metabolic process] which affects the abundance of Triiodothyronine, in Serum (PMID 38797200)
- [Zinc co-treated with Copper co-treated with Manganese co-treated with Potassium Dichromate co-treated with Nickel co-treated with Cadmium co-treated with Lead co-treated with Mercury] affects thyroid hormone metabolic process, in Serum (PMID 30090589)
- [[Zinc co-treated with Copper co-treated with Manganese co-treated with Potassium Dichromate co-treated with Nickel co-treated with Cadmium co-treated with Lead co-treated with Mercury] affects thyroid hormone metabolic process] which results in increased abundance of Thyroxine, in Serum (PMID 30090589)
- Fatty Acids, Omega-3 inhibits the reaction [[[[nickel chloride results in increased abundance of Nickel] co-treated with [Cadmium Chloride results in increased abundance of Cadmium]] affects urea cycle] which results in increased abundance of Urea], in Serum (PMID 31639282)
- [[nickel chloride results in increased abundance of Nickel] co-treated with [Cadmium Chloride results in increased abundance of Cadmium]] affects urea cycle, in Serum (PMID 31639282)
- [[[nickel chloride results in increased abundance of Nickel] co-treated with [Cadmium Chloride results in increased abundance of Cadmium]] affects urea cycle] which results in increased abundance of Urea, in Serum (PMID 31639282)
- [nickel chloride results in increased abundance of Nickel] which affects urea cycle, in Serum (PMID 31639282)
- [[nickel chloride results in increased abundance of Nickel] which affects urea cycle] which results in increased abundance of Urea, in Serum (PMID 31639282)
- [nickel sulfate results in increased abundance of Nickel] which results in increased vacuole organization, in Leydig Cells, Cells, Cultured (PMID 31734292)
